Col4a1 (MGI:MGI:88454)
GO-CAM causal activity model. Organism: Mus musculus.

Annotated activities:
- Col4a1 acts causally upstream of or within neuromuscular junction development [mutant phenotype: PMID 17418794]
- Col4a1 acts causally upstream of or within cellular response to amino acid stimulus (occurs in liver) [direct assay: PMID 20548288]
- Col4a1 acts causally upstream of or within collagen-activated tyrosine kinase receptor signaling pathway [genetic interaction: PMID 10970885]
- Col4a1 has platelet-derived growth factor binding [sequence orthology: GO_REF:0000008]
Other statements:
- Col4a1 (located in basement membrane (part of Reichert's membrane)) [direct assay: PMID 15895400]
- Col4a1 (located in basement membrane (part of decidua)) [direct assay: PMID 15895400]
- Col4a1 (located in basement membrane (part of embryo ectoderm)) [direct assay: PMID 15895400]
- Col4a1 (located in basement membrane (part of embryo endoderm)) [direct assay: PMID 15895400]
- Col4a1 (located in basement membrane (part of embryo)) [direct assay: PMID 18757743]
- Col4a1 (located in basement membrane (part of extraembryonic ectoderm)) [direct assay: PMID 15895400]
- Col4a1 (located in basement membrane (part of extraembryonic endoderm)) [direct assay: PMID 15895400]
- Col4a1 (located in basement membrane (part of urinary system)) [direct assay: PMID 11511678]
- Col4a1 (located in basement membrane) [direct assay: PMID 11732842]
- Col4a1 (part of collagen type IV trimer) [direct assay: PMID 12101409]